MNXR155593: Diacylglycerol kinase(20:5(5Z,8Z,11Z,14Z,17Z)/20:5(5Z,8Z,11Z,14Z,17Z))

Reaction: 1,2-Diacyl-sn-glycerol(20:5(5Z,8Z,11Z,14Z,17Z)/20:5(5Z,8Z,11Z,14Z,17Z)) (MNXM1091561) + ATP (MNXM3) = 1-5,8,11,14,17-eicosapentaenoyl-2-5,8,11,14,17-eicosapentaenoyl-sn-glycerol-3-phosphate (MNXM1093571) + ADP (MNXM40333)
Not balanced or not checked.
Compounds:
- 1,2-Diacyl-sn-glycerol(20:5(5Z,8Z,11Z,14Z,17Z)/20:5(5Z,8Z,11Z,14Z,17Z)) (MNXM1091561; biggM:12dgr205n3)
- ATP (MNXM3; chebi:30616), C10H12N5O13P3, charge -4, SMILES NC1=NC=NC2=C1N=CN2[C@@H]1O[C@H](COP(=O)([O-])OP(=O)([O-])OP(=O)([O-])[O-])[C@@H](O)[C@H]1O
- 1-5,8,11,14,17-eicosapentaenoyl-2-5,8,11,14,17-eicosapentaenoyl-sn-glycerol-3-phosphate (MNXM1093571; biggM:pa205n3)
- ADP (MNXM40333; chebi:456216), C10H12N5O10P2, charge -3, SMILES NC1=NC=NC2=C1N=CN2[C@@H]1O[C@H](COP(=O)([O-])OP(=O)([O-])[O-])[C@@H](O)[C@H]1O

The same reaction in each source database:
- BiGG DAGK_EPA_EPA_c (Diacylglycerol kinase(20:5(5Z,8Z,11Z,14Z,17Z)/20:5(5Z,8Z,11Z,14Z,17Z))): ADP C10H12N5O10P2 + H+ + 1-5,8,11,14,17-eicosapentaenoyl-2-5,8,11,14,17-eicosapentaenoyl-sn-glycerol-3-phosphate = ATP C10H12N5O13P3 + 1,2-Diacyl-sn-glycerol(20:5(5Z,8Z,11Z,14Z,17Z)/20:5(5Z,8Z,11Z,14Z,17Z))
